Pathway: myo-inositol degradation into acetyl-CoA
Organism: Mesomycoplasma hyopneumoniae (strain 232) (Mycoplasma hyopneumoniae)

Class: Polyol metabolism

Sub-pathway: acetyl-CoA from myo-inositol
Step 5 of 7: 5-dehydro-2-deoxygluconokinase, gene iolC (mhp152), UniProt Q601P9, EC 2.7.1.92
  5-dehydro-2-deoxy-D-gluconate + ATP = 6-phospho-5-dehydro-2-deoxy-D-gluconate + ADP + H(+) [RHEA:13497]
  Function: Catalyzes the phosphorylation of 5-dehydro-2-deoxy-D-gluconate (2-deoxy-5-keto-D-gluconate or DKG) to 6-phospho-5-dehydro-2-deoxy-D-gluconate (DKGP).
  Evidence for the pathway: by sequence model
